Formation, Pro-mutagenic DNA Adducts leads to Tumorigenesis, Hepatocellular carcinoma
Key event relationship 345, AOP-Wiki
Upstream event: Formation, Pro-mutagenic DNA Adducts
Downstream event: Tumorigenesis, Hepatocellular carcinoma

Part of:
- AFB1: Mutagenic Mode-of-Action leading to Hepatocellular Carcinoma (HCC) (AOP 46)

Description:
Formation of the pro-mutagenic DNA adduct, N7-AFB1-G (or its conversion product, N7-AFB1-FAPy) is the first step in the initiation of a process that may finish in development of hepatocellular carcinoma (HCC). These steps (pro-mutagenic adduct formation and HCC) are indirectly linked through insufficient/mis-repair of DNA and induction of a mutation in a critical gene and clonal expansion/cell proliferation with formation of altered hepatic foci (AHF).

Biological plausibility:
While there is no specific information for AFB1, it is widely recognized that pro-mutagenic adducts formed by AFB1 metabolites may be repaired/removed or may result in mutations. The fidelity of the repair processes and probability of mis-repair determine whether mutations arise in tumor-critical genes. The altered hepatic foci (AHF) are believed to result from mutations expressed in cells that demonstrate reduced apoptosis and increased proliferation, likely linked to the mutations. (Alekseyev et al., 2004; Zhang et al., 2003; Giri et al., 2002; Bailey et al., 1996; Lin et al., 2014). The further development of AHF to HCC is believed to be a continuum of these same processes over time. These are discussed in a previous section and include effects on apoptosis, inflammation, the development of a tumor microenvironment, interference with the anti-oxidant response, and likely others.

Empirical evidence:
Formation of AFB1-induced DNA adducts clearly precede tumor formation, thus the necessary temporal pattern exists. The plethora of published chemoprevention studies support a relationship between AFB1-induced DNA adducts and hepatocellular carcinoma (HCC). There are some evaluations that claim (Bechtel et al. 1989) linearity in the dose-response for adduct formation as a function of dose in both rats and trout; but linearity does not seem to apply, however, for adducts and HCC. Recent work of Johnson et al. (2014) showed that HCC incidence was reduced to zero by the chemoprotectant CDDO-Im, while around 30% of the original level of N7-AFB1-G adducts were still present. These authors note that there remained ~15,000 adducts per cell after application of the chemoprotectant, while no HCC tumors were induced. Other chemoprevention data also support the reduction or elimination of HCC, accompanied by a reduction in AFB1-induced DNA adducts, e.g., oltipraz (Kensler et al.,1987 ; Roebuck et al., 1991; Maxuitenko et al., 1993). There are also chemoprevention data from humans demonstrating administration of chlorophyllin results in an increased elimination of urinary AFB1-induced adducts, presumably stemming from a reduced burden of AFB1-induced adducts, and an assumed concomitant reduction in tumor burden (Jubert et al., 2009) (see Chemoprevention section).

Uncertainties and inconsistencies:
The direct KER relationships between adducts and mutations (MIE→KE#2) and from mutations to AHF (KE#2→KE#3) and from AHF to HCC (KE#3→AO) determine this indirect relationship. Unfortunately, there is a paucity of data to support quantification of a relationship between adducts and HCC; neither are there data to address an AFB1-related dose-response for both KEs.

Quantitative understanding:
One might obtain a quantitative understanding of this linkage from studies with AFB1 that reported dose-response data for both AFB1-induced adduct levels and HCC tumor incidence. However, no such data were identified. As mentioned above, some chemoprevention studies report reduced levels of AFB1-induced adducts (or increased urinary elimination of AFB1-induced adducts) but they only used single dose levels, so there are no dose-response data. Most initiation-promotion studies used a highly artificial system with chemical initiation with an alkylating agent and promotion with phenobarbital, TCDD, or some other compound, coupled with partial hepatectomy to further stimulate rapid cell proliferation (Xu et al., 1990a, 1990b). Chemoprotection studies such as Johnson et al. (2014) indicate that a strong relationship likely exists between AFB1-induced adducts and tumors, but insufficient data exist for quantification or definitive dose-response determination.

Taxonomic applicability:
HCC has been observed essentially universally in AFB1-treated mammals, birds, and fish examined (Pottenger et al., 2014; Kensler et al., 2011; Kimura et al., 2004; Cullen et al., 1990; Kirby et al., 1990).

References:
Alekseyev YO, Hamm ML, Essigmann JM (2004) Aflatoxin B1 formamidopyrimidine adducts are preferentially repaired by the nucleotide excision repair pathway in vivo. Carcinogenesis 25: 1045-1051.
Bailey EA, Iyer RS, Stone MP, Harris TM, Essigmann JM (1996) Mutational properties of the primary aflatoxin B1-DNA adduct. Proc Natl Acad Sci U S A 93: 1535-1539.
Bechtel DH (1989) Molecular dosimetry of hepatic aflatoxin B1-DNA adducts: linear correlation with hepatic cancer risk. Regul Toxicol Pharmacol 10: 74-81
Cullen JM, Marion PL, Sherman GJ, Hong X, Newbold JE (1990) Hepatic neoplasms in aflatoxin B1-treated, congenital duck hepatitis B virus-infected, and virus-free pekin ducks. Cancer Res 50: 4072-4080.
Johnson NM, Egner PA, Baxter VK, Sporn MB, Wible RS, et al (2014) Complete protection against aflatoxin B1-induced liver cancer with triterpenoid: DNA adduct dosimetry, molecular signature and genotoxicity threshold. Cancer Prev Res (Phila).
Jubert C, Mata J, Bench G, Dashwood R, Pereira C, et al (2009) Effects of chlorophyll and chlorophyllin on low-dose aflatoxin B(1) pharmacokinetics in human volunteers. Cancer Prev Res (Phila) 2: 1015-1022.
Giri I, Johnston DS, Stone MP (2002) Mispairing of the 8,9-dihydro-8-(N7-guanyl)-9-hydroxy-aflatoxin B1 adduct with deoxyadenosine results in extrusion of the mismatched dA toward the major groove. Biochemistry 41: 5462-5472.
Gursoy-Yuzugullu O, Yuzugullu H, Yilmaz M, Ozturk M (2011) Aflatoxin genotoxicity is associated with a defective DNA damage response bypassing p53 activation. Liver Int 31: 561-571.
Kensler TW, Egner PA, Dolan PM, Groopman JD, Roebuck BD (1987) Mechanism of protection against aflatoxin tumorigenicity in rats fed 5-(2-pyrazinyl)-4-methyl-1,2-dithiol-3-thione (oltipraz) and related 1,2-dithiol-3-thiones and 1,2-dithiol-3-ones. Cancer Res 47: 4271-4277.
Kensler TW, Egner PA, Wang JB, Zhu YR, Zhang BC, et al (2004) Chemoprevention of hepatocellular carcinoma in aflatoxin endemic areas. Gastroenterology 127: S310-S318.
Kensler TW, Roebuck BD, Wogan GN, Groopman JD (2011) Aflatoxin: a 50-year odyssey of mechanistic and translational toxicology. Toxicol Sci 120 Suppl 1: S28-S48.
Kimura M, Lehmann K, Gopalan-Kriczky P, Lotlikar PD (2004) Effect of diet on aflatoxin B1-DNA binding and aflatoxin B1-induced glutathione S-transferase placental form positive hepatic foci in the rat. Exp Mol Med 36: 351-357.
Kirby GM, Stalker M, Metcalfe C, Kocal T, Ferguson H, Hayes MA (1990) Expression of immunoreactive glutathione S-transferases in hepatic neoplasms induced by aflatoxin B1 or 1,2-dimethylbenzanthracene in rainbow trout (Oncorhynchus mykiss). Carcinogenesis 11: 2255-2257.
Lin YC, Li L, Makarova AV, Burgers PM, Stone MP, Lloyd RS (2014) Molecular basis of aflatoxin-induced mutagenesis--role of the aflatoxin B1-formamidopyrimidine adduct. Carcinogenesis .
Maxuitenko YY, MacMillan DL, Kensler TW, Roebuck BD (1993) Evaluation of the post-initiation effects of oltipraz on aflatoxin B1-induced preneoplastic foci in a rat model of hepatic tumorigenesis. Carcinogenesis 14: 2423-2425.
Pottenger LH, Andrews LS, Bachman AN, Boogaard PJ, Cadet J, et al (2014) An organizational approach for the assessment of DNA adduct data in risk assessment: case studies for aflatoxin B1, tamoxifen and vinyl chloride. Crit Rev Toxicol 44: 348-391.
Roebuck BD, Liu YL, Rogers AE, Groopman JD, Kensler TW (1991) Protection against aflatoxin B1-induced hepatocarcinogenesis in F344 rats by 5-(2-pyrazinyl)-4-methyl-1,2-dithiole-3-thione (oltipraz): predictive role for short-term molecular dosimetry. Cancer Res 51: 5501-5506.
Sudakin DL (2003) Dietary aflatoxin exposure and chemoprevention of cancer: a clinical review. J Toxicol Clin Toxicol 41: 195-204.
Xu YH, Campbell HA, Sattler GL, Hendrich S, Maronpot R, et al (1990) Quantitative stereological analysis of the effects of age and sex on multistage hepatocarcinogenesis in the rat by use of four cytochemical markers. Cancer Res 50: 472-479.
Xu YH, Maronpot R, Pitot HC (1990) Quantitative stereologic study of the effects of varying the time between initiation and promotion on four histochemical markers in rat liver during hepatocarcinogenesis. Carcinogenesis 11: 267-272.
Zhang YJ, Chen Y, Ahsan H, Lunn RM, Lee PH, et al (2003) Inactivation of the DNA repair gene O6-methylguanine-DNA methyltransferase by promoter hypermethylation and its relationship to aflatoxin B1-DNA adducts and p53 mutation in hepatocellular carcinoma. Int J Cancer 103: 440-444.